Organism: Homo sapiens
Location: Cell membrane; Single-pass type I membrane protein
General function: Involved in calcium ion binding
Specific function: Cadherins are calcium dependent cell adhesion proteins. They preferentially interact with themselves in a homophilic manner in connecting cells. Cadherin 23 is required for establishing and/or maintaining the proper organization of the stereocilia bundle of hair cells in the cochlea and the vestibule during late embryonic/early postnatal development
Domains: Cadherin (PF00028)

## Associated metabolites
Calcium

## Gene Ontology
Component: cell part; membrane; plasma membrane
Function: ion binding; cation binding; metal ion binding; binding; calcium ion binding
Process: cellular process; cell adhesion; cell-cell adhesion; homophilic cell adhesion

## References
PMID 15489334, PMID 18083107, PMID 11347906, PMID 12975309, PMID 11138009, PMID 11090341, PMID 11597768, PMID 12075507, PMID 12522556, PMID 15660226, PMID 15537665, PMID 15829536, PMID 16679490, PMID 17850630, PMID 18429043

Protein: Cadherin-23 (gene CDH23, UniProt Q9H251, HMDBP07514, locus 10q22.1); also called Otocadherin